Pathway: chorismate biosynthesis
Organism: Bartonella bacilliformis (strain ATCC 35685 / KC583 / Herrer 020/F12,63)

Class: Metabolic intermediate biosynthesis

Sub-pathway: chorismate from D-erythrose 4-phosphate and phosphoenolpyruvate
Step 2 of 7: 3-dehydroquinate synthase, gene aroB (BARBAKC583_0037), UniProt A1UQX3, EC 4.2.3.4
  7-phospho-2-dehydro-3-deoxy-D-arabino-heptonate = 3-dehydroquinate + phosphate [RHEA:21968]
  Cofactors: Co(2+), Zn(2+), NAD(+)
  Location: Cytoplasm
  Evidence for the pathway: by sequence model
Step 3 of 7: 3-dehydroquinate dehydratase, gene aroQ (BARBAKC583_1276), UniProt A1UU72, EC 4.2.1.10
  3-dehydroquinate = 3-dehydroshikimate + H2O [RHEA:21096]
  Evidence for the pathway: by sequence model
Step 4 of 7: Shikimate dehydrogenase (NADP(+)), gene aroE (BARBAKC583_0006), UniProt A1UQU2, EC 1.1.1.25
  shikimate + NADP(+) = 3-dehydroshikimate + NADPH + H(+) [RHEA:17737]
  Function: Involved in the biosynthesis of the chorismate, which leads to the biosynthesis of aromatic amino acids. Catalyzes the reversible NADPH linked reduction of 3-dehydroshikimate (DHSA) to yield shikimate (SA).
  Evidence for the pathway: by sequence model
Step 7 of 7: Chorismate synthase, gene aroC (BARBAKC583_0397), UniProt A1URW3, EC 4.2.3.5
  5-O-(1-carboxyvinyl)-3-phosphoshikimate = chorismate + phosphate [RHEA:21020]
  Cofactors: FMNH2
  Evidence for the pathway: by sequence model
